Automatic matches of the figure's words to Homo sapiens gene names (unchecked): MAZ, RTCB, MT-TA, XBP1

Caption: RtcB/RTCB-mediated non-canonical RNA splicing reactions and their conserved catalytic cycle. (A) Cleavage-ligation cycle in E. coli 16S rRNA during oxidative stress and recovery (top) and in the context of bacterial cell-cell competition (bottom), whereby one bacterial cell secretes ribotoxins that cleave 16S rRNA in its neighbours. * The cleaved products in (top) and (bottom) differ, as MazF cleaves upstream of anti-Shine-Dalgarno sequence, while the cut sites of the ribotoxins used in bacterial competition reside in the decoding centre. (B) Metazoan pre-tRNA splicing pathway. Intron excision from intron-containing pre-tRNAs is critical for their function, as only mature, spliced tRNAs are functional in translation. While the functions of stable, intronic tricRNAs remain largely elusive, they are sometimes used as activity readouts for RTCB in cells. (C) Metazoan non-canonical splicing of Xbp1 mRNA. This pathway is triggered by stress at the ER and results in stress alleviation through a negative feedback loop. (D) Metazoan SOS splicing pathway. SOS splicing is a mechanism of defence against transposons, whereby the transposable element is excised (and presumably degraded) by a still elusive endonuclease(s), and the remaining mRNA fragments are subsequently ligated by RTCB to form a healed mRNA. (E) Simplified RTCB catalytic cycle, presenting the main steps and reaction participants; chemically specific RNA termini that define the canonical RTCB substrates are depicted with structural formulae (see panel F for more detailed dissection, including substrate selection, phosphate destinies and the roles of metal ions). (F) (left) The catalytic cycle is initiated by guanylylation of an invariant histidine residue, followed by (middle) the nucleophilic attack of the 3’P group attached to the end of an RNA strand. (bottom) 3’P is canonically generated via RTCB-mediated hydrolysis of 2’,3’>P, although the mammalian RTCB can also acquire it from solution in vitro. Finally, (right) OH group from the 5’ end of the second RNA strand attacks the RNA-P-P-guanosine intermediate to generate the ligated product and liberate GMP. Green and blue P denote phosphoryl groups originating from the RNA substrate and GTP, respectively. ** While the metals at specific sites were proposed to play critical roles in the denoted reactions [20], more recent findings imply that some steps likely rely on more than one ion. For example, while the metal in site A is critical to increase nucleophilicity of the GTP α-P, other metal ions assist in substrate positioning and leaving group stabilisation (see Fig. 5)
Paper: Enzymology of the metazoan tRNA ligase complex: a lifetime in cycles. Igor Asanović, et al. Cell Mol Life Sci. 2026 Dec;83(1). PMC13247085, F1
Pathway figure: RtcB/RTCB-mediated non-canonical RNA splicing reactions and their conserved catalytic cycle
